The Flavin-containing MonoOxygenase 2 (FMO2) Family (TC 9.B.470)

Transporter Classification Database family. Class 9: Incompletely Characterized Transport Systems; subclass 9.B: Putative transport proteins. 3 transport systems.

9.B.470.1.1  Flavin-containing monooxygenase 2, FMO2, of 535 aas and 2 TMSs, one N-terminal and one C-terminal. (See family description for a fairly detailed description of this enyme.)
  Example: FMO2 of Homo sapiens
  Substrates: xenobiotic
  Protein: FMO2 (Q99518) - Flavin-containing monooxygenase 2 - Homo sapiens (Human) - 2 TMS - Microsome membrane / Single-pass membrane protein

9.B.470.1.2  Flavin monooxidase, Fmo5, of 537 aas and 2 TMSs, one N-terminal and one C-terminal.
  Example: Fmo5 of Xenopus tropicalis (Western clawed frog) (Silurana tropicalis)
  Substrates: xenobiotic
  Protein: fmo5.2 (Q5EBE7) - Flavin-containing monooxygenase - Xenopus tropicalis (Western clawed frog) - 1 TMS - Endoplasmic reticulum membrane

9.B.470.1.3  Flavin monooxidase of 578 aas and 2 TMSs, N- and C-terminal.
  Example: FMO of Sus scrofa (pig)
  Substrates: xenobiotic
  Protein: I3LIW4 - Flavin-containing monooxygenase - Sus scrofa (Pig) - 3 TMS - Endoplasmic reticulum membrane / Single-pass membrane protein